Rdh7, retinol dehydrogenase 7 (Mus musculus)
============================================

Lipid-related gene in the LIPID MAPS Proteome Database (LMP006373). Gene ID 54150. UniProt O88451.

Synonyms: AI194929; CRAD2
Alternate names: retinol dehydrogenase 7; CRAD-2; cis-retinol/androgen dehydrogenase type 2; cis-retinol/3alpha-hydroxysterol short-chain dehydrogenase isozyme 2
Map Location: 10 D3 10
EC Number: 1.1.1.105
Catalytic Activity: All-trans-retinol-[cellular-retinol-binding- protein] + NAD(+) = all-trans-retinal-[cellular-retinol-binding- protein] + NADH.
Function: Acts on androgens and retinols, i.e. has steroid 3- alpha- and 17-beta-dehydrogenase and cis/trans-retinol catalytic activities. {ECO:0000269 PubMed:9651397}.
Pathway: Cofactor metabolism; retinol metabolism.
Similarity: Belongs to the short-chain dehydrogenases/reductases (SDR) family. {ECO:0000305}.
Subcellular Location: Microsome {ECO:0000250}. Endoplasmic reticulum {ECO:0000250}.
Tissue Specificity: Highly expressed in liver. Also expressed in lung, eye, kidney, and brain. {ECO:0000269 PubMed:9651397}.
GO function: catalytic activity (ISS); retinol dehydrogenase activity (IEA)
GO process: retinol metabolic process (IEA)
GO component: endoplasmic reticulum (IEA)
Domains: Glucose/ribitol dehydrogenase; NAD(P)-binding domain; Short-chain dehydrogenase/reductase SDR; Short-chain dehydrogenase/reductase, conserved site